Myb (Myb proto-oncogene, transcription factor)
Mus musculus, PhosphoSitePlus regulatory sites

Protein type: DNA-binding; Oncoprotein; Transcription factor
UniProt: P06876

Modified sites with a known effect (9):
- T354 phosphorylation: CLGEHHAtPSLPADP | function: protein degradation | note: stress-induced degredation | PMID 18006338
- K438 acetylation: PCRDQTVkTQKENSI | domain Cmyb_C | function: molecular association, regulation | process: transcription, induced | protein binding: CBP (induced) | PMID 11073948
- K441 acetylation: DQTVKTQkENSIFRT | domain Cmyb_C | function: molecular association, regulation | process: transcription, induced | protein binding: CBP (induced) | PMID 11073948
- T486 phosphorylation: PLKMLPQtPSHAVED | domain Cmyb_C | function: sumoylation; protein degradation | process: apoptosis, inhibited; transcription, induced | note: inhibits Myb sumoylation; stress-induced degredation | PMID 18006338; 24257756
- K499 sumoylation: EDLQDVIkQESDESG | domain Cmyb_C | function: protein stabilization; intracellular localization | process: transcription, inhibited | note: slight increase in conjugation of two and three molecules of SUMO-2 with S528A phospho-mutant under stress | PMID 11779867; 16162816; 17077080
- K523 sumoylation: PPLLKKIkQEVESPT | domain Cmyb_C | function: sumoylation; protein stabilization; intracellular localization; protein conformation | process: transcription, inhibited | note: slight increase in conjugation of two and three molecules of SUMO-2 with S528A phospho-mutant under stress | PMID 11779867; 16162816; 17077080
- S528 phosphorylation: KIKQEVEsPTEKSGN | domain Cmyb_C | function: activity, induced; molecular association, regulation; activity, inhibited | process: transcription, inhibited | protein binding: PIN1 (induced) | note: slight increase in conjugation of two and three molecules of SUMO-2 with S528A phospho-mutant under stress; S528 phosphorylation negatively regulates transcription transactivating activity of Myb. | PMID 17077080; 18359295; 8798443
- S556 phosphorylation: TQLFSQAsPVADAPN | function: protein degradation | note: stress-induced degredation | PMID 18006338
- T572 phosphorylation: LTSSVLMtPVSEDED | function: protein degradation; ubiquitination | process: cell differentiation, induced; transcription, induced | note: induces transcription of itself to compensate for post translational modifications | PMID 18006338; 19421138; 21092141; 32873855
